SRPK2: innate immunity interactions
Curated in InnateDB. Organism: Homo sapiens.

BMI1 physically associates with SRPK2 (physical association). coimmunoprecipitation, epithelial cell, prostate gland, PMID 24457600